Macrophage ferroptosis
Immune cells dying from ferroptosis: mechanisms and therapeutic opportunities. Ji Liu, et al. Cell Death Dis. 2025 Dec;16(1). PMC12669697, F5

Compared with M2 macrophages, activated M1 macrophages are less sensitive to drug-induced ferroptosis, a difference that has been shown to depend on the production of Nitric Oxide (NO). NO• produced by Inducible Nitric Oxide Synthase (iNOS) is a reactive free radical capable of interacting with other free radicals (including lipid radicals). Sentrin/SUMO-specific Protease 3 (SENP3) sensitizes macrophages to RSL3-induced ferroptosis and SENP3 can promote ferroptosis in M2 macrophages. Fe3O4 nanoparticles can reduce the viability of macrophages and induce polarization of macrophages towards the M1 phenotype after treatment (A). Excessive lipids can also promote ferroptosis in macrophages, such as in the case of atherosclerotic plaques. Micheliolid (MCL) activates the Nuclear Factor Kappa-light-chain-enhancer of Activated B cells (NF-κB) pathway, inhibiting ferroptosis in macrophages, and suppressing atherosclerosis. Tricetin (TRI) is a potential therapeutic agent for atherosclerosis, activating the Nuclear Factor Erythroid 2-related Factor 2 (Nrf2) pathway to inhibit ferroptosis and oxidative stress in macrophages. Cigarette tar significantly promotes the formation of lipid-rich plaques in atherosclerotic lesions, causing severe iron overload and lipid peroxidation, with hemoglobin-induced ferroptosis in macrophages promoting the activation of the p38 Mitogen-activated Protein Kinase (p38 MAPK) pathway and the expression of Matrix Metalloproteinase 2/9 (MMP2/9). Knocking out Interleukin-23 p19 (IL-23p19) can reduce ferroptosis in macrophages (B). Tumor-associated Macrophages (TAM) with M2 phenotype contribute to tumor immune suppression. Therefore, repolarization of TAM towards the M1 phenotype and induction of ferroptosis have become therapeutic targets. Conversely, if M1-type macrophages undergo ferroptosis, it can accelerate tumor progression (C). Created in https://BioRender.com

Automatic matches of the figure's words to Homo sapiens gene names (unchecked): APOC1, SENP3, SLC7A11
